# cystatin
Organism: Homo sapiens
Source: Matrisome, functional category of intercellular communication
Parent category: secreted peptidase inhibitor

Members (13):
, CST1, CST11, CST2, CST3, CST4, CST5, CST6, CST7, CST8, CST9, CST9L, CSTL1